VCP: innate immunity interactions
Curated in InnateDB. Organism: Homo sapiens.

ADRB2 interacts with VCP (physical association). coimmunoprecipitation, epithelial cell, embryonic kidney cell line, PMID 23798571; affinity chromatography technology, PMID 23798571
Complex of 9 interactors (physical association). coimmunoprecipitation, myeloblast, promyelocytic leukemia cell line, PMID 21876773
EZH2 interacts with VCP (physical association). anti bait coimmunoprecipitation, epithelial cell, prostate gland, PMID 24457600; affinity chromatography technology, PMID 24457600
HNF1A interacts with VCP (physical association). coimmunoprecipitation, hepatocyte, hepatoma cell line, PMID 18160415; affinity chromatography technology, PMID 18160415
IL2RB interacts with VCP (physical association). anti bait coimmunoprecipitation, natural killer cell, acute lymphoblastic leukemia cell line, PMID 11086075
IL7R interacts with VCP (physical association). anti bait coimmunoprecipitation, CD4-positive helper T cell, PMID 20167604
ISG15 interacts with VCP (physical association). affinity chromatography technology, PMID 16009940; unspecified method, epithelial cell, cervical cancer cell line, PMID 16009940
PPP2CA interacts with VCP (physical association). coimmunoprecipitation, peripheral blood mononuclear cell, PMID 20100830; affinity chromatography technology, PMID 20100830; affinity chromatography technology, PMID 23108140
RNF2 interacts with VCP (physical association). affinity chromatography technology, PMID 23383273; anti bait coimmunoprecipitation, epithelial cell, prostate gland, PMID 24457600; affinity chromatography technology, PMID 24457600
RNF31 interacts with VCP (physical association). coimmunoprecipitation, epithelial cell, embryonic kidney cell line, PMID 24461064; affinity chromatography technology, PMID 24726327
SUZ12 interacts with VCP (physical association). anti bait coimmunoprecipitation, epithelial cell, prostate gland, PMID 24457600; affinity chromatography technology, PMID 24457600
VCP interacts with Stat3 (physical association). pull down, epithelial cell, embryonic kidney cell line, PMID 24013128